L-histidine biosynthesis in Methanococcus maripaludis (strain C5 / ATCC BAA-1333)

Class: Amino-acid biosynthesis

Sub-pathway: L-histidine from 5-phospho-alpha-D-ribose 1-diphosphate
Step 1 of 9: ATP phosphoribosyltransferase, gene hisG (MmarC5_0754), UniProt A4FXY0, EC 2.4.2.17
  1-(5-phospho-beta-D-ribosyl)-ATP + diphosphate = 5-phospho-alpha-D-ribose 1-diphosphate + ATP [RHEA:18473]
  Cofactors: Mg(2+)
  Regulation: Feedback inhibited by histidine.
  Location: Cytoplasm
  Evidence for the pathway: by sequence model
Step 2 of 9: Phosphoribosyl-ATP pyrophosphatase, gene hisE (MmarC5_1629), UniProt A4G0E2, EC 3.6.1.31
  1-(5-phospho-beta-D-ribosyl)-ATP + H2O = 1-(5-phospho-beta-D-ribosyl)-5'-AMP + diphosphate + H(+) [RHEA:22828]
  Location: Cytoplasm
  Evidence for the pathway: by sequence model
Step 3 of 9: Phosphoribosyl-AMP cyclohydrolase, gene hisI (MmarC5_1393), UniProt A4FZQ7, EC 3.5.4.19
  1-(5-phospho-beta-D-ribosyl)-5'-AMP + H2O = 1-(5-phospho-beta-D-ribosyl)-5-[(5-phospho-beta-D-ribosylamino)methylideneamino]imidazole-4-carboxamide [RHEA:20049]
  Cofactors: Mg(2+), Zn(2+)
  Location: Cytoplasm
  Function: Catalyzes the hydrolysis of the adenine ring of phosphoribosyl-AMP.
  Evidence for the pathway: by sequence model
Step 4 of 9: 1-(5-phosphoribosyl)-5-[(5-phosphoribosylamino)methylideneamino] imidazole-4-carboxamide isomerase, gene hisA (MmarC5_1221), UniProt A4FZ85, EC 5.3.1.16
  1-(5-phospho-beta-D-ribosyl)-5-[(5-phospho-beta-D-ribosylamino)methylideneamino]imidazole-4-carboxamide = 5-[(5-phospho-1-deoxy-D-ribulos-1-ylimino)methylamino]-1-(5-phospho-beta-D-ribosyl)imidazole-4-carboxamide [RHEA:15469]
  Location: Cytoplasm
  Evidence for the pathway: by sequence model
Step 5 of 9: Imidazole glycerol phosphate synthase subunit HisF, gene hisF (MmarC5_1684), UniProt A4G0J7, EC 4.3.2.10
  5-[(5-phospho-1-deoxy-D-ribulos-1-ylimino)methylamino]-1-(5-phospho-beta-D-ribosyl)imidazole-4-carboxamide + L-glutamine = D-erythro-1-(imidazol-4-yl)glycerol 3-phosphate + 5-amino-1-(5-phospho-beta-D-ribosyl)imidazole-4-carboxamide + L-glutamate + H(+) [RHEA:24793]
  Location: Cytoplasm
  Function: IGPS catalyzes the conversion of PRFAR and glutamine to IGP, AICAR and glutamate. The HisF subunit catalyzes the cyclization activity that produces IGP and AICAR from PRFAR using the ammonia provided by the HisH subunit.
  Evidence for the pathway: by sequence model
Step 6 of 9: Imidazoleglycerol-phosphate dehydratase, gene hisB (MmarC5_1059), UniProt A4FYS8, EC 4.2.1.19
  D-erythro-1-(imidazol-4-yl)glycerol 3-phosphate = 3-(imidazol-4-yl)-2-oxopropyl phosphate + H2O [RHEA:11040]
  Location: Cytoplasm
  Evidence for the pathway: by sequence model
Step 7 of 9: Histidinol-phosphate aminotransferase, gene hisC (MmarC5_0374), UniProt A4FWW1, EC 2.6.1.9
  L-histidinol phosphate + 2-oxoglutarate = 3-(imidazol-4-yl)-2-oxopropyl phosphate + L-glutamate [RHEA:23744]
  Cofactors: pyridoxal 5'-phosphate
  Evidence for the pathway: by sequence model
